A drug

## Properties
  Formula: C17H16N2O3
  Exact mass: 296.1161
  Mol weight: 296.3205

## Efficacy
  Antiepileptic

## Targets
  SCN1A
  SCN2A
  SCN3A
  SCN4A
  SCN5A
  SCN8A
  SCN9A
  SCN10A
  SCN11A

## Pathways of the targets
  Dopaminergic synapse (hsa04728)

## Interactions
  CYP inhibition: CYP2C19
  CYP induction: CYP3A4

## Class
  Neuropsychiatric agent
  DG03199  Antiepileptic agent
  DG02034  Carboxamide antiepileptic
  Metabolizing enzyme inhibitor
  DG01933  CYP2C19 inhibitor
  Metabolizing enzyme inducer
  DG02853  CYP3A/CYP3A4 inducer
  DG01635  CYP3A4 inducer

The drug described above: Eslicarbazepine acetate (USAN)
KEGG drug D09612
Also called: Zebinix (TN); Aptiom (TN)

## Classification
  Anatomical Therapeutic Chemical (ATC) classification > N NERVOUS SYSTEM > N03 ANTIEPILEPTICS > N03A ANTIEPILEPTICS > N03AF Carboxamide derivatives > N03AF04 Eslicarbazepine
  USP drug classification > Anticonvulsants > Sodium Channel Agents > Eslicarbazepine
  Drug groups > Neuropsychiatric agent > DG03199  Antiepileptic agent > DG02034  Carboxamide antiepileptic > DG00848  Eslicarbazepine
  Drug groups > Metabolizing enzyme inhibitor > DG01933  CYP2C19 inhibitor > DG00848  Eslicarbazepine
  Drug groups > Metabolizing enzyme inducer > DG02853  CYP3A/CYP3A4 inducer > DG01635  CYP3A4 inducer > DG00848  Eslicarbazepine
  Drug classes > Neuropsychiatric agent > DG03199  Antiepileptic agent
  Target-based classification of drugs > Ion channels > Voltage-gated ion channels > Sodium channels > SCN1A
  Target-based classification of drugs > Ion channels > Voltage-gated ion channels > Sodium channels > SCN2A
  Target-based classification of drugs > Ion channels > Voltage-gated ion channels > Sodium channels > SCN3A
  Target-based classification of drugs > Ion channels > Voltage-gated ion channels > Sodium channels > SCN4A
  Target-based classification of drugs > Ion channels > Voltage-gated ion channels > Sodium channels > SCN5A
  Target-based classification of drugs > Ion channels > Voltage-gated ion channels > Sodium channels > SCN8A
  Target-based classification of drugs > Ion channels > Voltage-gated ion channels > Sodium channels > SCN9A
  Target-based classification of drugs > Ion channels > Voltage-gated ion channels > Sodium channels > SCN10A
  Target-based classification of drugs > Ion channels > Voltage-gated ion channels > Sodium channels > SCN11A
  New drug approvals in the USA [br08319.html] > New molecular entities and new therapeutic biological products
  New drug approvals in Europe [br08329.html] > European public assessment reports (EPAR) authorised medicine
  New drug approvals in the USA, Europe and Japan [br08328.html] > Approval dates by FDA, EMA and PMDA
  Drug metabolizing enzymes and transporters [br08309.html] > Drug metabolizing enzymes

## Comment
  Carboxamide derivative
  Adjunctive therapy for adults with partial-onset seizures
  ATC code: N03AF04
  Chemical structure group: DG00848
  Product (DG00848): D09612<US>

## Cross-references
  CAS: 236395-14-5
  PubChem: 124490352
  LigandBox: D09612
